Organism: Nitratiruptor sp. (strain SB155-2)

Sub-pathway: ADP-L-glycero-beta-D-manno-heptose from D-glycero-beta-D-manno-heptose 7-phosphate
Step 1 of 4: Bifunctional protein HldE, gene hldE (NIS_1448), UniProt A6Q4Z6, EC 2.7.1.167, 2.7.7.70
  D-glycero-beta-D-manno-heptose 7-phosphate + ATP = D-glycero-beta-D-manno-heptose 1,7-bisphosphate + ADP + H(+) [RHEA:27473]
  D-glycero-beta-D-manno-heptose 1-phosphate + ATP + H(+) = ADP-D-glycero-beta-D-manno-heptose + diphosphate [RHEA:27465]
  Function: Catalyzes the phosphorylation of D-glycero-D-manno-heptose 7-phosphate at the C-1 position to selectively form D-glycero-beta-D-manno-heptose-1,7-bisphosphate.
  Function: Catalyzes the ADP transfer from ATP to D-glycero-beta-D-manno-heptose 1-phosphate, yielding ADP-D-glycero-beta-D-manno-heptose.
  Evidence for the pathway: by sequence model
Step 3 of 4: Bifunctional protein HldE, gene hldE (NIS_1448), UniProt A6Q4Z6, EC 2.7.1.167, 2.7.7.70
  D-glycero-beta-D-manno-heptose 7-phosphate + ATP = D-glycero-beta-D-manno-heptose 1,7-bisphosphate + ADP + H(+) [RHEA:27473]
  D-glycero-beta-D-manno-heptose 1-phosphate + ATP + H(+) = ADP-D-glycero-beta-D-manno-heptose + diphosphate [RHEA:27465]
  Function: Catalyzes the phosphorylation of D-glycero-D-manno-heptose 7-phosphate at the C-1 position to selectively form D-glycero-beta-D-manno-heptose-1,7-bisphosphate.
  Function: Catalyzes the ADP transfer from ATP to D-glycero-beta-D-manno-heptose 1-phosphate, yielding ADP-D-glycero-beta-D-manno-heptose.
  Evidence for the pathway: by sequence model

Pathway: ADP-L-glycero-beta-D-manno-heptose biosynthesis (nucleotide-sugar biosynthesis) in Nitratiruptor sp. (strain SB155-2).
